MNXR127860: 21-hydroxysteroid dehydrogenase (NAD(+))

Reaction: NADH + 11beta,17alpha-dihydroxypregn-4-ene-3,20,21-trione + H(+) = cortisol + NAD(+)
Mass and charge balanced.
Compounds:
- NADH (MNXM10; chebi:57945), C21H27N7O14P2, charge -2, SMILES NC(=O)C1=CN([C@@H]2O[C@H](COP(=O)([O-])OP(=O)([O-])OC[C@H]3O[C@@H](N4C=NC5=C4N=CN=C5N)[C@H](O)[C@@H]3O)[C@@H](O)[C@H]2O)C=CC1
- 11beta,17alpha-dihydroxypregn-4-ene-3,20,21-trione (MNXM146861; chebi:78595), C21H28O5, charge 0, SMILES C[C@]12CCC(=O)C=C1CC[C@@H]1[C@@H]2[C@@H](O)C[C@@]2(C)[C@H]1CC[C@]2(O)C(=O)C=O
- H(+) (MNXM1; mnx:PROTON), H, charge 1, SMILES [H+]
- cortisol (MNXM730404; chebi:17650), C21H30O5, charge 0, SMILES C[C@]12CCC(=O)C=C1CC[C@@H]1[C@@H]2[C@@H](O)C[C@@]2(C)[C@H]1CC[C@]2(O)C(=O)CO
- NAD(+) (MNXM8; chebi:57540), C21H26N7O14P2, charge -1, SMILES NC(=O)C1=CC=C[N+]([C@@H]2O[C@H](COP(=O)([O-])OP(=O)([O-])OC[C@H]3O[C@@H](N4C=NC5=C4N=CN=C5N)[C@H](O)[C@@H]3O)[C@@H](O)[C@H]2O)=C1
EC numbers: 1.1.1.150 (21-hydroxysteroid dehydrogenase (NAD(+))); 1.1.1.51 (3(or 17)beta-hydroxysteroid dehydrogenase)

The same reaction in each source database:
- Rhea 42012: cortisol + NAD(+) = 11beta,17alpha-dihydroxypregn-4-ene-3,20,21-trione + NADH + H(+)
- SABIO-RK 11537: NADH + H+ + 21-Dehydrocortisol = NAD+ + Cortisol
